# ubiquitination network signaling protein AcrB
KEGG ortholog K24766
Symbol: ACRB

Functional classification
* KEGG Orthology (KO) > Not Included in Pathway or Brite > Unclassified: signaling and cellular processes > Signaling proteins

References
* Boase NA et al. Molecular characterization and analysis of the acrB gene of Aspergillus nidulans: a gene identified by genetic interaction as a component of the regulatory network that includes the CreB deubiquitination enzyme. Genetics 164:95-104 (2003)
